Reaction: ATP + 3-Dehydro-L-gulonate <-> ADP + 3-Dehydro-L-gulonate 6-phosphate (SABIO-RK)